One subsystem of iMM1415, a genome-scale metabolic model of Mus musculus: 190 reactions and 30 genes.

reaction | equation | compartment | EC | gene rule | PMID
5-glutamyl-10FTHF transport, mitochondrial | 10-formyltetrahydrofolate-[Glu](5) [mitochondria] → 10-formyltetrahydrofolate-[Glu](5) [cytosol] | several | - | - | -
6-glutamyl-10FTHF transport, mitochondrial | 10-formyltetrahydrofolate-[Glu](6) [mitochondria] → 10-formyltetrahydrofolate-[Glu](6) [cytosol] | several | - | - | -
7-glutamyl-10FTHF transport, mitochondrial | 10-formyltetrahydrofolate-[Glu](7) [mitochondria] → 10-formyltetrahydrofolate-[Glu](7) [cytosol] | several | - | - | -
10-Formyltetrahydrofolate mitochondrial transport via diffusion | 10-Formyltetrahydrofolate [cytosol] ⇌ 10-Formyltetrahydrofolate [mitochondria] | several | - | - | -
11-deoxycortisol intracellular transport | 11docrtsl c [cytosol] ⇌ 11docrtsl c [mitochondria] | several | - | - | -
3-amino-isobutyrate transport, mitochondrial | L-3-Amino-isobutanoate [mitochondria] → L-3-Amino-isobutanoate [cytosol] | several | - | - | -
11-deoxycorticosterone intracellular transport | 11-Deoxycorticosterone [cytosol] ⇌ 11-Deoxycorticosterone [mitochondria] | several | - | - | -
24,25-Dihydroxyvitamin D2 transport from mitochondria | 24R,25-Dihyoxyvitamin D2 [mitochondria] → 24R,25-Dihyoxyvitamin D2 [cytosol] | several | - | - | -
24,25-Dihydroxyvitamin D3 transport from mitochondria | 24R,25-Dihydroxyvitamin D3 [mitochondria] → 24R,25-Dihydroxyvitamin D3 [cytosol] | several | - | - | -
3-methyl-2-oxobutanoate mitochondrial transport via proton symport | 3-Methyl-2-oxobutanoate [cytosol] + H+ [cytosol] → 3-Methyl-2-oxobutanoate [mitochondria] + H+ [mitochondria] | several | - | - | -
3-Methyl-2-oxopentanoate mitochondrial transport via proton symport | (S)-3-Methyl-2-oxopentanoate [cytosol] + H+ [cytosol] → (S)-3-Methyl-2-oxopentanoate [mitochondria] + H+ [mitochondria] | several | - | - | -
4 aminobutanoate mitochondrial transport via diffusion | 4-Aminobutanoate [cytosol] ⇌ 4-Aminobutanoate [mitochondria] | several | - | - | -
4-methyl-2-oxopentanoate mitochondrial transport  via proton symport | 4-Methyl-2-oxopentanoate [cytosol] + H+ [cytosol] → 4-Methyl-2-oxopentanoate [mitochondria] + H+ [mitochondria] | several | - | - | -
4-methylpentanal transport (mitochondria) | 4-Methylpentanal [cytosol] ⇌ 4-Methylpentanal [mitochondria] | several | - | - | -
5-glutamyl-THF transport,m mitochondrial | Pentaglutamyl folate (THF) [mitochondria] → Pentaglutamyl folate (THF) [cytosol] | several | - | - | -
6-glutamyl-DHF transport,m mitochondrial | Haxglutamyl folate (DHF) [mitochondria] → Haxglutamyl folate (DHF) [cytosol] | several | - | - | -
6-glutamyl-THF transport,m mitochondrial | Hexaglutamyl folate (THF) [mitochondria] → Hexaglutamyl folate (THF) [cytosol] | several | - | - | -
7-glutamyl-DHF transport,m mitochondrial | Heptaglutamyl folate (DHF) [mitochondria] → Heptaglutamyl folate (DHF) [cytosol] | several | - | - | -
Acetone mitochondrial transport via proton symport | Acetone [cytosol] + H+ [cytosol] ⇌ Acetone [mitochondria] + H+ [mitochondria] | several | - | Slc16a1 | -
7-glutamyl-THF transport,m mitochondrial | Heptaglutamyl folate (THF) [mitochondria] → Heptaglutamyl folate (THF) [cytosol] | several | - | - | -
Aminoacetone transport (mitochondrial) | Aminoacetone [mitochondria] → Aminoacetone [cytosol] | several | - | - | -
Acetoacetate mitochondrial transport via H+ symport | Acetoacetate [cytosol] + H+ [cytosol] ⇌ Acetoacetate [mitochondria] + H+ [mitochondria] | several | - | Slc16a1 | -
Acetaldehyde mitochondrial diffusion | Acetaldehyde [mitochondria] ⇌ Acetaldehyde [cytosol] | several | - | - | -
O acetylcarnintine transport into mitochondria via diffusion | O Acetylcarnitine C9H17NO4 [cytosol] → O Acetylcarnitine C9H17NO4 [mitochondria] | several | - | Slc25a20 | -
Acetate mitochondrial transport via proton symport | Acetate [cytosol] + H+ [cytosol] ⇌ Acetate [mitochondria] + H+ [mitochondria] | several | - | - | -
Equilibrative nucleoside transporter, mitochondrial | Adenosine [cytosol] ⇌ Adenosine [mitochondria] | several | - | Slc29a1 | -
S-Adenosyl-L-methionine reversible transport, mitochondrial | S-Adenosyl-L-homocysteine [mitochondria] + S-Adenosyl-L-methionine [cytosol] ⇌ S-Adenosyl-L-homocysteine [cytosol] + S-Adenosyl-L-methionine [mitochondria] | several | - | Slc25a26 or Slc25a26 or Slc25a26 | -
Arginine mitochondrial transport via ornithine carrier | L-Arginine [cytosol] + H+ [mitochondria] ⇌ L-Arginine [mitochondria] + H+ [cytosol] | several | - | Slc25a2 or Slc25a15 | -
L-asparagine transport, mitochondrial | L-Asparagine [cytosol] → L-Asparagine [mitochondria] | several | - | - | -
ADP/ATP transporter, mitochondrial | ADP C10H12N5O10P2 [cytosol] + ATP C10H12N5O13P3 [mitochondria] → ADP C10H12N5O10P2 [mitochondria] + ATP C10H12N5O13P3 [cytosol] | several | 2.7.4.6 | Slc25a4 or Slc25a5 or Gm5560 | -
Beta-alanine transport, mitochondria | Beta-Alanine [cytosol] ⇌ Beta-Alanine [mitochondria] | several | - | - | -
(R)-3-Hydroxybutanoate mitochondrial transport via H+ symport | (R)-3-Hydroxybutanoate [cytosol] + H+ [cytosol] ⇌ (R)-3-Hydroxybutanoate [mitochondria] + H+ [mitochondria] | several | - | - | -
Choline transport via diffusion (cytosol to mitochondria) | Choline C5H14NO [cytosol] ⇌ Choline C5H14NO [mitochondria] | several | - | - | -
Cholesterol intracellular transport | Chsterol c [lysosome] ⇌ Chsterol c [mitochondria] | several | - | Stard3 | -
Cholesterol intracellular transport | Chsterol c [endoplasmic reticulum] ⇌ Chsterol c [mitochondria] | several | - | - | -
Cholesterol intracellular transport | Chsterol c [cytosol] ⇌ Chsterol c [mitochondria] | several | - | - | -
Citrate transport  mitochondrial | Citrate [cytosol] + Phosphoenolpyruvate [mitochondria] ⇌ Citrate [mitochondria] + Phosphoenolpyruvate [cytosol] | several | - | Slc25a1 | -
Citrate transport  mitochondrial | Citrate [cytosol] + L-Malate [mitochondria] ⇌ Citrate [mitochondria] + L-Malate [cytosol] | several | - | Slc25a1 | -
Dicarboxylate/tricarboxylate carrier (mal:akg), mitochondrial | 2-Oxoglutarate [mitochondria] + L-Malate [cytosol] ⇌ 2-Oxoglutarate [cytosol] + L-Malate [mitochondria] | several | - | Slc25a11 | -
Malate:sulfite antiport, mitochondrial | L-Malate [cytosol] + Sulfite [mitochondria] ⇌ L-Malate [mitochondria] + Sulfite [cytosol] | several | - | Slc25a10 | -
Malate:sulfate antiport, mitochondrial | L-Malate [cytosol] + Sulfate [mitochondria] ⇌ L-Malate [mitochondria] + Sulfate [cytosol] | several | - | Slc25a10 | -
Malate:thiosulfate antiport, mitochondrial | L-Malate [cytosol] + Thiosulfate [mitochondria] ⇌ L-Malate [mitochondria] + Thiosulfate [cytosol] | several | - | Slc25a10 | -
Malate transport  mitochondrial | L-Malate [cytosol] + Phosphate [mitochondria] ⇌ L-Malate [mitochondria] + Phosphate [cytosol] | several | - | Slc25a10 | -
Fumarate:thiosulfate antiport, mitochondrial | Fumarate [cytosol] + Thiosulfate [mitochondria] ⇌ Fumarate [mitochondria] + Thiosulfate [cytosol] | several | - | Slc25a10 | -
Fumarate:sulfite antiport, mitochondrial | Fumarate [cytosol] + Sulfite [mitochondria] ⇌ Fumarate [mitochondria] + Sulfite [cytosol] | several | - | Slc25a10 | -
Fumarate:sulfate antiport, mitochondrial | Fumarate [cytosol] + Sulfate [mitochondria] ⇌ Fumarate [mitochondria] + Sulfate [cytosol] | several | - | Slc25a10 | -
Fumarate transport, mitochondrial | Fumarate [cytosol] + Phosphate [mitochondria] ⇌ Fumarate [mitochondria] + Phosphate [cytosol] | several | - | Slc25a10 | -
CO2 transport  diffusion   mitochondrial | CO2 [cytosol] ⇌ CO2 [mitochondria] | several | - | - | -
Cytidine facilated transport in mitochondria | Cytidine [cytosol] ⇌ Cytidine [mitochondria] | several | - | Slc29a1 | -
D lactate transport  mitochondrial | H+ [cytosol] + D-Lactate [cytosol] ⇌ H+ [mitochondria] + D-Lactate [mitochondria] | several | - | Slc16a1 | -
Dimethylglycine transport via diffusion (cytosol to mitochondria) | N,N-Dimethylglycine [cytosol] ⇌ N,N-Dimethylglycine [mitochondria] | several | - | - | -
DATP transport via ADP antiport | ADP C10H12N5O10P2 [mitochondria] + DATP C10H12N5O12P3 [cytosol] → ADP C10H12N5O10P2 [cytosol] + DATP C10H12N5O12P3 [mitochondria] | several | - | Slc25a19 | -
DATP transport via ATP antiport | ATP C10H12N5O13P3 [mitochondria] + DATP C10H12N5O12P3 [cytosol] → ATP C10H12N5O13P3 [cytosol] + DATP C10H12N5O12P3 [mitochondria] | several | - | Slc25a19 | -
DUTP transport via ADP antiport | ADP C10H12N5O10P2 [mitochondria] + DUTP C9H11N2O14P3 [cytosol] → ADP C10H12N5O10P2 [cytosol] + DUTP C9H11N2O14P3 [mitochondria] | several | - | Slc25a19 | -
DUTP transport via ATP antiport | ATP C10H12N5O13P3 [mitochondria] + DUTP C9H11N2O14P3 [cytosol] → ATP C10H12N5O13P3 [cytosol] + DUTP C9H11N2O14P3 [mitochondria] | several | - | Slc25a19 | -
DTTP transport via ATP antiport | ATP C10H12N5O13P3 [mitochondria] + DTTP C10H13N2O14P3 [cytosol] → ATP C10H12N5O13P3 [cytosol] + DTTP C10H13N2O14P3 [mitochondria] | several | - | Slc25a19 | -
DTTP transport via ADP antiport | ADP C10H12N5O10P2 [mitochondria] + DTTP C10H13N2O14P3 [cytosol] → ADP C10H12N5O10P2 [cytosol] + DTTP C10H13N2O14P3 [mitochondria] | several | - | Slc25a19 | -
Formaldehyde transport via diffusion (mitochondrial) | Formaldehyde [mitochondria] ⇌ Formaldehyde [cytosol] | several | - | - | -
Biotin reversible transport via proton symport, mitochondria | Biotin [cytosol] + H+ [cytosol] ⇌ Biotin [mitochondria] + H+ [mitochondria] | several | - | Slc16a1 | -
Butyrate mitochondrial transport via proton symport, reversible | Butyrate (n-C4:0) [cytosol] + H+ [cytosol] ⇌ Butyrate (n-C4:0) [mitochondria] + H+ [mitochondria] | several | - | Slc16a1 | -
Cob(II)alamine transport, mitochondrial | Cob II alamin C62H88CoN13O14P [cytosol] → Cob II alamin C62H88CoN13O14P [mitochondria] | several | - | Mmaa | -
Calcitroic acid transport from mitochondria | Calcitroic acid (D3) [mitochondria] → Calcitroic acid (D3) [cytosol] | several | - | - | -
Intracellular transport | CDP diacylglycerol (homo sapiens) [cytosol] ⇌ CDP diacylglycerol (homo sapiens) [mitochondria] | several | - | - | -
CoA transporter  mitochondrial   irreversible | CoA [cytosol] ⇌ CoA [mitochondria] | several | - | Slc25a16 | -
L carnitine transport out of mitochondria via diffusion | L-Carnitine [mitochondria] → L-Carnitine [cytosol] | several | - | Slc25a20 | -
Cortisol intracellular transport | Crtsl c [cytosol] ⇌ Crtsl c [mitochondria] | several | - | - | -
Corticosterone intracellular transport | Corticosterone [cytosol] ⇌ Corticosterone [mitochondria] | several | - | - | -
Cyanide transport via diffusion (mitochondrial) | Hydrogen cyanide [cytosol] ⇌ Hydrogen cyanide [mitochondria] | several | - | - | -
Lipid, flip-flop intracellular transport | All trans Decaprenyl diphosphate [cytosol] ⇌ All trans Decaprenyl diphosphate [mitochondria] | several | - | - | -
Deoyguanosine transport in mitochondria | Deoxyguanosine [cytosol] ⇌ Deoxyguanosine [mitochondria] | several | - | - | -
Dihydrofolate reversible mitochondrial transport | 7,8-Dihydrofolate [cytosol] ⇌ 7,8-Dihydrofolate [mitochondria] | several | - | - | -
DCTP transport via ADP antiport | ADP C10H12N5O10P2 [mitochondria] + DCTP C9H12N3O13P3 [cytosol] → ADP C10H12N5O10P2 [cytosol] + DCTP C9H12N3O13P3 [mitochondria] | several | - | Slc25a19 | -
DCTP transport via ATP antiport | ATP C10H12N5O13P3 [mitochondria] + DCTP C9H12N3O13P3 [cytosol] → ATP C10H12N5O13P3 [cytosol] + DCTP C9H12N3O13P3 [mitochondria] | several | - | Slc25a19 | -
DGTP transport via ATP antiport | ATP C10H12N5O13P3 [mitochondria] + DGTP C10H12N5O13P3 [cytosol] → ATP C10H12N5O13P3 [cytosol] + DGTP C10H12N5O13P3 [mitochondria] | several | - | Slc25a19 | -
DGTP transport via ADP antiport | ADP C10H12N5O10P2 [mitochondria] + DGTP C10H12N5O13P3 [cytosol] → ADP C10H12N5O10P2 [cytosol] + DGTP C10H12N5O13P3 [mitochondria] | several | - | Slc25a19 | -
Iron (II) transport | Fe2+ [cytosol] + H+ [cytosol] → Fe2+ [mitochondria] + H+ [mitochondria] | several | - | - | -
Formate mitochondrial transport | Formate [mitochondria] ⇌ Formate [cytosol] | several | - | - | -
L-glutamine transport via electroneutral transporter | L-Glutamine [cytosol] → L-Glutamine [mitochondria] | several | - | - | -
Amino acid transporter (glu-L), mitochondrial | L-Glutamate [cytosol] + H+ [cytosol] ⇌ L-Glutamate [mitochondria] + H+ [mitochondria] | several | - | Slc25a18 or Slc25a12 or Slc25a22 or Slc25a13 | -
Aspartate-glutamate mitochondrial shuttle | L-Aspartate [mitochondria] + L-Glutamate [cytosol] + H+ [cytosol] ⇌ L-Aspartate [cytosol] + L-Glutamate [mitochondria] + H+ [mitochondria] | several | - | Slc25a12 or Slc25a13 | -
Cysteinesulfinate-aspartate mitochondrial shuttle | 3-Sulfino-L-alanine [mitochondria] + L-Aspartate [cytosol] ⇌ 3-Sulfino-L-alanine [cytosol] + L-Aspartate [mitochondria] | several | - | Slc25a13 or Slc25a12 | -
Glyoxylate transport, mitochondrial | Glyoxylate [cytosol] ⇌ Glyoxylate [mitochondria] | several | - | - | -
Glycine betaine transport via diffusion (mitochondria to cytosol) | Glycine betaine [mitochondria] ⇌ Glycine betaine [cytosol] | several | - | - | -
Glycerol 3 phosphate shuttle | Glycerol 3-phosphate [cytosol] → Glycerol 3-phosphate [mitochondria] | several | - | - | -
Glycerol transport | Glycerol [cytosol] ⇌ Glycerol [mitochondria] | several | - | - | -
Glycine passive transport to mitochondria | Glycine [cytosol] ⇌ Glycine [mitochondria] | several | - | - | -
Hydrogen peroxide transport via diffusion, mitochondria | Hydrogen peroxide [cytosol] ⇌ Hydrogen peroxide [mitochondria] | several | - | - | -
H2O transport  mitochondrial | H2O [cytosol] ⇌ H2O [mitochondria] | several | - | Aqp8 | -
Guanosine facilated transport in mitochondria | Guanosine [cytosol] ⇌ Guanosine [mitochondria] | several | - | Slc29a1 | -
Hydroxymethylglutaryl CoA reversible mitochondrial transport | Hydroxymethylglutaryl CoA C27H39N7O20P3S [cytosol] ⇌ Hydroxymethylglutaryl CoA C27H39N7O20P3S [mitochondria] | several | - | - | -
Uncoupling protein | H+ [cytosol] → H+ [mitochondria] | several | - | Slc25a14 or Ucp3 or Ucp3 or Ucp2 or Slc25a14 or Ucp1 or Slc25a27 | -
Inosine facilated transport in mitochondria | Inosine [cytosol] ⇌ Inosine [mitochondria] | several | - | Slc29a1 | -
Isoleucine transport from mitochondria to cytosol | L-Isoleucine [mitochondria] ⇌ L-Isoleucine [cytosol] | several | - | - | -
Leucine mitochondrial transport | L-Leucine [cytosol] ⇌ L-Leucine [mitochondria] | several | - | - | -
L-lactate transport via diffusion (cytosol to mitochondria) | L-Lactate [cytosol] → L-Lactate [mitochondria] | several | - | Aqp9 | - Closed in the default model.
L lactate transport  mitochondrial | H+ [cytosol] + L-Lactate [cytosol] → H+ [mitochondria] + L-Lactate [mitochondria] | several | - | Slc16a1 | - Closed in the default model.
Lysine mitochondrial transport via ornithine carrier | H+ [mitochondria] + L-Lysine [cytosol] ⇌ H+ [cytosol] + L-Lysine [mitochondria] | several | - | Slc25a2 or Slc25a15 | -
Aldosterone intracellular transport | Aldstrn c [cytosol] ⇌ Aldstrn c [mitochondria] | several | - | - | -
N-acetyl-L-aspartate transport (mitochondria to cytosol) | N-Acetyl-L-aspartate [mitochondria] → N-Acetyl-L-aspartate [cytosol] | several | - | - | -
Ornithine mitochondrial transport via proton antiport | H+ [cytosol] + Ornithine [mitochondria] ⇌ H+ [mitochondria] + Ornithine [cytosol] | several | - | Slc25a2 or Slc25a15 | -
Ornithine mitochondrial transport exchange with citruline | L-Citrulline [cytosol] + H+ [cytosol] + Ornithine [mitochondria] ⇌ L-Citrulline [mitochondria] + H+ [mitochondria] + Ornithine [cytosol] | several | - | Slc25a15 or Slc25a2 | -
Citrulline transport via diffusion, mitochondria | L-Citrulline [mitochondria] ⇌ L-Citrulline [cytosol] | several | - | Slc25a2 or Slc25a15 | -
Superoxide anion transport via diffusion (mitochondria) | Superoxide anion [cytosol] ⇌ Superoxide anion [mitochondria] | several | - | - | -
O2 transport  diffusion | O2 [cytosol] ⇌ O2 [mitochondria] | several | - | - | -
Octanoyl-CoA transport, diffusion | Octanoyl-CoA (n-C8:0CoA) [cytosol] → Octanoyl-CoA (n-C8:0CoA) [mitochondria] | several | - | - | -
Phosphatidylcholine flippase | ATP C10H12N5O13P3 [cytosol] + H2O [cytosol] + Phosphatidylcholine (homo sapiens) [mitochondria] → ADP C10H12N5O10P2 [cytosol] + H+ [cytosol] + Phosphatidylcholine (homo sapiens) [cytosol] + Phosphate [cytosol] | several | - | Atp10a | -
Protoheme transport (mitochondria) | Protoheme C34H30FeN4O4 [mitochondria] ⇌ Protoheme C34H30FeN4O4 [cytosol] | several | - | - | -
Phosphatidylethanolamine flippase | ATP C10H12N5O13P3 [cytosol] + H2O [cytosol] + Phosphatidylethanolamine (homo sapiens) [cytosol] → ADP C10H12N5O10P2 [cytosol] + H+ [cytosol] + Phosphatidylethanolamine (homo sapiens) [mitochondria] + Phosphate [cytosol] | several | - | Atp8a1 or Atp10a | -
Phosphatidylethanolamine scramblase | Phosphatidylethanolamine (homo sapiens) [cytosol] ⇌ Phosphatidylethanolamine (homo sapiens) [mitochondria] | several | - | - | -
Phosphate transporter  mitochondrial | H+ [cytosol] + Phosphate [cytosol] → H+ [mitochondria] + Phosphate [mitochondria] | several | - | Slc25a3 or Slc25a3 or Slc25a3 or Slc25a3 | - Closed in the default model.
Pregnenolone intracellular transport | Prgnlone c [cytosol] ⇌ Prgnlone c [mitochondria] | several | - | - | -
Propanoate transport, mitochondria | Propionate (n-C3:0) [cytosol] → Propionate (n-C3:0) [mitochondria] | several | - | - | -
L proline transport  mitochondrial | L-Proline [cytosol] ⇌ L-Proline [mitochondria] | several | - | - | -
Pyridoxamine 5'-phosphate transport via diffusion, mitochondrial | Pyridoxamine 5'-phosphate [cytosol] ⇌ Pyridoxamine 5'-phosphate [mitochondria] | several | - | - | -
Phosphatidylserine flippase | ATP C10H12N5O13P3 [cytosol] + H2O [cytosol] + Phosphatidylserine (homo sapiens) [cytosol] → ADP C10H12N5O10P2 [cytosol] + H+ [cytosol] + Phosphate [cytosol] + Phosphatidylserine (homo sapiens) [mitochondria] | several | - | Atp8a1 or Atp10a | -
Pyridoxal 5'-phosphate transport via diffusion, mitochondrial | Pyridoxal 5'-phosphate [cytosol] ⇌ Pyridoxal 5'-phosphate [mitochondria] | several | - | - | -
Pyruvate mitochondrial transport via proton symport | H+ [cytosol] + Pyruvate [cytosol] ⇌ H+ [mitochondria] + Pyruvate [mitochondria] | several | - | Slc16a1 | -
Sarcosine transport (mitochondrial) | Sarcosine C3H7NO2 [cytosol] → Sarcosine C3H7NO2 [mitochondria] | several | - | - | -
Succinate transport  mitochondrial | Phosphate [mitochondria] + Succinate [cytosol] ⇌ Phosphate [cytosol] + Succinate [mitochondria] | several | - | Slc25a10 | -
Thiocyanate transport via diffusion (mitochondrial) | Thiocyanate [mitochondria] → Thiocyanate [cytosol] | several | - | - | -
Thymd transport | Thymidine C10H14N2O5 [cytosol] ⇌ Thymidine C10H14N2O5 [mitochondria] | several | - | Slc29a1 | -
5,6,7,8-Tetrahydrofolate transport, diffusion, mitochondrial | 5,6,7,8-Tetrahydrofolate [cytosol] ⇌ 5,6,7,8-Tetrahydrofolate [mitochondria] | several | - | - | -
Thiamine monophosphate transport, mitochondrial | Hydroxide ion HO [mitochondria] + Thiamin monophosphate [cytosol] → Hydroxide ion HO [cytosol] + Thiamin monophosphate [mitochondria] | several | - | - | -
Thiamine diphosphate transport in via anion antiport, mitochondria | 2 Hydroxide ion HO [mitochondria] + Thiamine diphosphate [cytosol] → 2 Hydroxide ion HO [cytosol] + Thiamine diphosphate [mitochondria] | several | - | - | -
Thiamine transport in via proton symport, mitochondrial | H+ [cytosol] + Thiamin [cytosol] ⇌ H+ [mitochondria] + Thiamin [mitochondria] | several | - | - | -
Uridine facilated transport in mitochondria | Uridine [cytosol] ⇌ Uridine [mitochondria] | several | - | Slc29a1 | -
Valine reversible mitochondrial transport | L-Valine [cytosol] ⇌ L-Valine [mitochondria] | several | - | - | -
Vitamin D2 transport from mitochondria | Vitamin D2; ergocalciferol [mitochondria] ⇌ Vitamin D2; ergocalciferol [cytosol] | several | - | - | -
27 hydroxy cholesterol transport | 27-Hydroxycholesterol [endoplasmic reticulum] ⇌ 27-Hydroxycholesterol [mitochondria] | several | - | - | -
Lipid, flip-flop intracellular transport | 3alpha,7alpha-Dihydroxy-5beta-cholestane [cytosol] ⇌ 3alpha,7alpha-Dihydroxy-5beta-cholestane [mitochondria] | several | - | - | -
Lipid, flip-flop intracellular transport | 3alpha,7alpha,12alpha-Trihydroxy-5beta-cholestane [cytosol] ⇌ 3alpha,7alpha,12alpha-Trihydroxy-5beta-cholestane [mitochondria] | several | - | - | -
25-hydroxyvitamin D2 transport in mitochondria | 25-Hydroxyvitamin D2 [cytosol] → 25-Hydroxyvitamin D2 [mitochondria] | several | - | - | -
25-hydroxyvitamin D2 transport from mitochondria | 25-Hydroxyvitamin D2 [mitochondria] → 25-Hydroxyvitamin D2 [cytosol] | several | - | - | -
25-hydroxyvitamin D3 transport in mitochondria | 25-Hydroxyvitamin D3 [cytosol] → 25-Hydroxyvitamin D3 [mitochondria] | several | - | - | -
25-hydroxyvitamin D3 transport from mitochondria | 25-Hydroxyvitamin D3 [mitochondria] → 25-Hydroxyvitamin D3 [cytosol] | several | - | - | -
DADP transport via dCDP antiport | DADP C10H12N5O9P2 [cytosol] + DCDP C9H12N3O10P2 [mitochondria] → DADP C10H12N5O9P2 [mitochondria] + DCDP C9H12N3O10P2 [cytosol] | several | - | Slc25a19 | -
DUDP transport via dADP antiport | DADP C10H12N5O9P2 [mitochondria] + DUDP C9H11N2O11P2 [cytosol] → DADP C10H12N5O9P2 [cytosol] + DUDP C9H11N2O11P2 [mitochondria] | several | - | Slc25a19 | -
DADP transport via dGDP antiport | DADP C10H12N5O9P2 [cytosol] + DGDP C10H12N5O10P2 [mitochondria] → DADP C10H12N5O9P2 [mitochondria] + DGDP C10H12N5O10P2 [cytosol] | several | - | Slc25a19 | -
DTDP transport via dADP antiport | DADP C10H12N5O9P2 [mitochondria] + DTDP C10H13N2O11P2 [cytosol] → DADP C10H12N5O9P2 [cytosol] + DTDP C10H13N2O11P2 [mitochondria] | several | - | Slc25a19 | -
DADP transport via ADP antiport | ADP C10H12N5O10P2 [mitochondria] + DADP C10H12N5O9P2 [cytosol] → ADP C10H12N5O10P2 [cytosol] + DADP C10H12N5O9P2 [mitochondria] | several | - | Slc25a19 | -
DCDP transport via dADP antiport | DADP C10H12N5O9P2 [mitochondria] + DCDP C9H12N3O10P2 [cytosol] → DADP C10H12N5O9P2 [cytosol] + DCDP C9H12N3O10P2 [mitochondria] | several | - | Slc25a19 | -
DADP transport via ATP antiport | ATP C10H12N5O13P3 [mitochondria] + DADP C10H12N5O9P2 [cytosol] → ATP C10H12N5O13P3 [cytosol] + DADP C10H12N5O9P2 [mitochondria] | several | - | Slc25a19 | -
DGDP transport via dADP antiport | DADP C10H12N5O9P2 [mitochondria] + DGDP C10H12N5O10P2 [cytosol] → DADP C10H12N5O9P2 [cytosol] + DGDP C10H12N5O10P2 [mitochondria] | several | - | Slc25a19 | -
DADP transport via dUDP antiport | DADP C10H12N5O9P2 [cytosol] + DUDP C9H11N2O11P2 [mitochondria] → DADP C10H12N5O9P2 [mitochondria] + DUDP C9H11N2O11P2 [cytosol] | several | - | Slc25a19 | -
DUTP transport via dADP antiport | DADP C10H12N5O9P2 [mitochondria] + DUTP C9H11N2O14P3 [cytosol] → DADP C10H12N5O9P2 [cytosol] + DUTP C9H11N2O14P3 [mitochondria] | several | - | Slc25a19 | -
DADP transport via dTDP antiport | DADP C10H12N5O9P2 [cytosol] + DTDP C10H13N2O11P2 [mitochondria] → DADP C10H12N5O9P2 [mitochondria] + DTDP C10H13N2O11P2 [cytosol] | several | - | Slc25a19 | -
DTTP transport via dADP antiport | DADP C10H12N5O9P2 [mitochondria] + DTTP C10H13N2O14P3 [cytosol] → DADP C10H12N5O9P2 [cytosol] + DTTP C10H13N2O14P3 [mitochondria] | several | - | Slc25a19 | -
DCTP transport via dADP antiport | DADP C10H12N5O9P2 [mitochondria] + DCTP C9H12N3O13P3 [cytosol] → DADP C10H12N5O9P2 [cytosol] + DCTP C9H12N3O13P3 [mitochondria] | several | - | Slc25a19 | -
DGTP transport via dADP antiport | DADP C10H12N5O9P2 [mitochondria] + DGTP C10H12N5O13P3 [cytosol] → DADP C10H12N5O9P2 [cytosol] + DGTP C10H12N5O13P3 [mitochondria] | several | - | Slc25a19 | -
Deoxynucleotide carrier (datp), mitochondrial | DADP C10H12N5O9P2 [mitochondria] + DATP C10H12N5O12P3 [cytosol] → DADP C10H12N5O9P2 [cytosol] + DATP C10H12N5O12P3 [mitochondria] | several | - | Slc25a19 | -
DTDP transport via ATP antiport | ATP C10H12N5O13P3 [mitochondria] + DTDP C10H13N2O11P2 [cytosol] → ATP C10H12N5O13P3 [cytosol] + DTDP C10H13N2O11P2 [mitochondria] | several | - | Slc25a19 | -
DUDP transport via dTDP antiport | DTDP C10H13N2O11P2 [mitochondria] + DUDP C9H11N2O11P2 [cytosol] → DTDP C10H13N2O11P2 [cytosol] + DUDP C9H11N2O11P2 [mitochondria] | several | - | Slc25a19 | -
DTDP transport via ADP antiport | ADP C10H12N5O10P2 [mitochondria] + DTDP C10H13N2O11P2 [cytosol] → ADP C10H12N5O10P2 [cytosol] + DTDP C10H13N2O11P2 [mitochondria] | several | - | Slc25a19 | -
DCDP transport via dTDP antiport | DCDP C9H12N3O10P2 [cytosol] + DTDP C10H13N2O11P2 [mitochondria] → DCDP C9H12N3O10P2 [mitochondria] + DTDP C10H13N2O11P2 [cytosol] | several | - | Slc25a19 | -
DUDP transport via dCDP antiport | DCDP C9H12N3O10P2 [mitochondria] + DUDP C9H11N2O11P2 [cytosol] → DCDP C9H12N3O10P2 [cytosol] + DUDP C9H11N2O11P2 [mitochondria] | several | - | Slc25a19 | -
DCDP transport via dUDP antiport | DCDP C9H12N3O10P2 [cytosol] + DUDP C9H11N2O11P2 [mitochondria] → DCDP C9H12N3O10P2 [mitochondria] + DUDP C9H11N2O11P2 [cytosol] | several | - | Slc25a19 | -
DTDP transport via dCDP antiport | DCDP C9H12N3O10P2 [mitochondria] + DTDP C10H13N2O11P2 [cytosol] → DCDP C9H12N3O10P2 [cytosol] + DTDP C10H13N2O11P2 [mitochondria] | several | - | Slc25a19 | -
DCDP transport via dGDP antiport | DCDP C9H12N3O10P2 [cytosol] + DGDP C10H12N5O10P2 [mitochondria] → DCDP C9H12N3O10P2 [mitochondria] + DGDP C10H12N5O10P2 [cytosol] | several | - | Slc25a19 | -
DGDP transport via dCDP antiport | DCDP C9H12N3O10P2 [mitochondria] + DGDP C10H12N5O10P2 [cytosol] → DCDP C9H12N3O10P2 [cytosol] + DGDP C10H12N5O10P2 [mitochondria] | several | - | Slc25a19 | -
DCDP transport via ADP antiport | ADP C10H12N5O10P2 [mitochondria] + DCDP C9H12N3O10P2 [cytosol] → ADP C10H12N5O10P2 [cytosol] + DCDP C9H12N3O10P2 [mitochondria] | several | - | Slc25a19 | -
DATP transport via dCDP antiport | DATP C10H12N5O12P3 [cytosol] + DCDP C9H12N3O10P2 [mitochondria] → DATP C10H12N5O12P3 [mitochondria] + DCDP C9H12N3O10P2 [cytosol] | several | - | Slc25a19 | -
DCDP transport via ATP antiport | ATP C10H12N5O13P3 [mitochondria] + DCDP C9H12N3O10P2 [cytosol] → ATP C10H12N5O13P3 [cytosol] + DCDP C9H12N3O10P2 [mitochondria] | several | - | Slc25a19 | -
DUTP transport via dCDP antiport | DCDP C9H12N3O10P2 [mitochondria] + DUTP C9H11N2O14P3 [cytosol] → DCDP C9H12N3O10P2 [cytosol] + DUTP C9H11N2O14P3 [mitochondria] | several | - | Slc25a19 | -
DTTP transport via dCDP antiport | DCDP C9H12N3O10P2 [mitochondria] + DTTP C10H13N2O14P3 [cytosol] → DCDP C9H12N3O10P2 [cytosol] + DTTP C10H13N2O14P3 [mitochondria] | several | - | Slc25a19 | -
Deoxynucleotide carrier (dctp), mitochondrial | DCDP C9H12N3O10P2 [mitochondria] + DCTP C9H12N3O13P3 [cytosol] → DCDP C9H12N3O10P2 [cytosol] + DCTP C9H12N3O13P3 [mitochondria] | several | - | Slc25a19 | -
DGTP transport via dCDP antiport | DCDP C9H12N3O10P2 [mitochondria] + DGTP C10H12N5O13P3 [cytosol] → DCDP C9H12N3O10P2 [cytosol] + DGTP C10H12N5O13P3 [mitochondria] | several | - | Slc25a19 | -
DUDP transport via dGDP antiport | DGDP C10H12N5O10P2 [mitochondria] + DUDP C9H11N2O11P2 [cytosol] → DGDP C10H12N5O10P2 [cytosol] + DUDP C9H11N2O11P2 [mitochondria] | several | - | Slc25a19 | -
DGDP transport via ATP antiport | ATP C10H12N5O13P3 [mitochondria] + DGDP C10H12N5O10P2 [cytosol] → ATP C10H12N5O13P3 [cytosol] + DGDP C10H12N5O10P2 [mitochondria] | several | - | Slc25a19 | -
DTDP transport via dGTP antiport | DGDP C10H12N5O10P2 [mitochondria] + DTDP C10H13N2O11P2 [cytosol] → DGDP C10H12N5O10P2 [cytosol] + DTDP C10H13N2O11P2 [mitochondria] | several | - | Slc25a19 | -
DGDP transport via dUDP antiport | DGDP C10H12N5O10P2 [cytosol] + DUDP C9H11N2O11P2 [mitochondria] → DGDP C10H12N5O10P2 [mitochondria] + DUDP C9H11N2O11P2 [cytosol] | several | - | Slc25a19 | -
DUTP transport via dGDP antiport | DGDP C10H12N5O10P2 [mitochondria] + DUTP C9H11N2O14P3 [cytosol] → DGDP C10H12N5O10P2 [cytosol] + DUTP C9H11N2O14P3 [mitochondria] | several | - | Slc25a19 | -
DGDP transport via dTDP antiport | DGDP C10H12N5O10P2 [cytosol] + DTDP C10H13N2O11P2 [mitochondria] → DGDP C10H12N5O10P2 [mitochondria] + DTDP C10H13N2O11P2 [cytosol] | several | - | Slc25a19 | -
DTTP transport via dGDP antiport | DGDP C10H12N5O10P2 [mitochondria] + DTTP C10H13N2O14P3 [cytosol] → DGDP C10H12N5O10P2 [cytosol] + DTTP C10H13N2O14P3 [mitochondria] | several | - | Slc25a19 | -
DCTP transport via dGDP antiport | DCTP C9H12N3O13P3 [cytosol] + DGDP C10H12N5O10P2 [mitochondria] → DCTP C9H12N3O13P3 [mitochondria] + DGDP C10H12N5O10P2 [cytosol] | several | - | Slc25a19 | -
DGTP transport via dGDP antiport | DGDP C10H12N5O10P2 [mitochondria] + DGTP C10H12N5O13P3 [cytosol] → DGDP C10H12N5O10P2 [cytosol] + DGTP C10H12N5O13P3 [mitochondria] | several | - | Slc25a19 | -
DATP transport via dGDP antiport | DATP C10H12N5O12P3 [cytosol] + DGDP C10H12N5O10P2 [mitochondria] → DATP C10H12N5O12P3 [mitochondria] + DGDP C10H12N5O10P2 [cytosol] | several | - | Slc25a19 | -
DTDP transport via dUDP antiport | DTDP C10H13N2O11P2 [cytosol] + DUDP C9H11N2O11P2 [mitochondria] → DTDP C10H13N2O11P2 [mitochondria] + DUDP C9H11N2O11P2 [cytosol] | several | - | Slc25a19 | -
DUTP transport via dTDP antiport | DTDP C10H13N2O11P2 [mitochondria] + DUTP C9H11N2O14P3 [cytosol] → DTDP C10H13N2O11P2 [cytosol] + DUTP C9H11N2O14P3 [mitochondria] | several | - | Slc25a19 | -
Deoxynucleotide carrier (dttp), mitochondrial | DTDP C10H13N2O11P2 [mitochondria] + DTTP C10H13N2O14P3 [cytosol] → DTDP C10H13N2O11P2 [cytosol] + DTTP C10H13N2O14P3 [mitochondria] | several | - | Slc25a19 | -
DATP transport via dTDP antiport | DATP C10H12N5O12P3 [cytosol] + DTDP C10H13N2O11P2 [mitochondria] → DATP C10H12N5O12P3 [mitochondria] + DTDP C10H13N2O11P2 [cytosol] | several | - | Slc25a19 | -
DGTP transport via dTDP antiport | DGTP C10H12N5O13P3 [cytosol] + DTDP C10H13N2O11P2 [mitochondria] → DGTP C10H12N5O13P3 [mitochondria] + DTDP C10H13N2O11P2 [cytosol] | several | - | Slc25a19 | -
DUDP transport via ADP antiport | ADP C10H12N5O10P2 [mitochondria] + DUDP C9H11N2O11P2 [cytosol] → ADP C10H12N5O10P2 [cytosol] + DUDP C9H11N2O11P2 [mitochondria] | several | - | Slc25a19 | -
DUTP transport via dUDP antiport | DUDP C9H11N2O11P2 [mitochondria] + DUTP C9H11N2O14P3 [cytosol] → DUDP C9H11N2O11P2 [cytosol] + DUTP C9H11N2O14P3 [mitochondria] | several | - | Slc25a19 | -
DUDP transport via ATP antiport | ATP C10H12N5O13P3 [mitochondria] + DUDP C9H11N2O11P2 [cytosol] → ATP C10H12N5O13P3 [cytosol] + DUDP C9H11N2O11P2 [mitochondria] | several | - | Slc25a19 | -
DTTP transport via dUDP antiport | DTTP C10H13N2O14P3 [cytosol] + DUDP C9H11N2O11P2 [mitochondria] → DTTP C10H13N2O14P3 [mitochondria] + DUDP C9H11N2O11P2 [cytosol] | several | - | Slc25a19 | -
DATP transport via dUDP antiport | DATP C10H12N5O12P3 [cytosol] + DUDP C9H11N2O11P2 [mitochondria] → DATP C10H12N5O12P3 [mitochondria] + DUDP C9H11N2O11P2 [cytosol] | several | - | Slc25a19 | -
DCTP transport via dUDP antiport | DCTP C9H12N3O13P3 [cytosol] + DUDP C9H11N2O11P2 [mitochondria] → DCTP C9H12N3O13P3 [mitochondria] + DUDP C9H11N2O11P2 [cytosol] | several | - | Slc25a19 | -
DGTP transport via dUDP antiport | DGTP C10H12N5O13P3 [cytosol] + DUDP C9H11N2O11P2 [mitochondria] → DGTP C10H12N5O13P3 [mitochondria] + DUDP C9H11N2O11P2 [cytosol] | several | - | Slc25a19 | -
Vitamin D3 transport from mitochondria | Calciol; (+)-Vitamin D3 [mitochondria] → Calciol; (+)-Vitamin D3 [cytosol] | several | - | - | -
Vitamin D3 transport in mitochondria | Calciol; (+)-Vitamin D3 [cytosol] → Calciol; (+)-Vitamin D3 [mitochondria] | several | - | - | -

Genes: Slc25a13, Slc25a12, Slc16a1, Slc25a20, Slc29a1, Slc25a26, Slc25a2, Slc25a15, Slc25a4, Slc25a5, Gm5560, Stard3, Slc25a1, Slc25a19, Mmaa, Slc25a16, Slc25a10, Slc25a18, Slc25a22, Aqp8, Slc25a11, Slc25a14, Ucp3, Ucp2, Ucp1, Slc25a27, Aqp9, Atp10a, Atp8a1, Slc25a3

Subsystem: Transport, Mitochondrial